triphosphatase
Rhea reaction RHEA:14157

Enzyme classification: EC 3.6.1.25, triphosphatase
Equation: triphosphate + H2O = phosphate + diphosphate
Left side:
- triphosphate [triphosphate(5−)]: CHEBI:18036; formula O10P3, charge -5; SMILES O=P([O-])([O-])OP(=O)([O-])OP(=O)([O-])[O-]
- H2O [water]: CHEBI:15377; formula H2O, charge 0; SMILES O
Right side:
- phosphate [hydrogenphosphate]: CHEBI:43474; formula HO4P, charge -2; SMILES O=P([O-])([O-])O
- diphosphate [diphosphate(3−)]: CHEBI:33019; formula HO7P2, charge -3; SMILES O=P([O-])([O-])OP(=O)([O-])O
Reaction SMILES (left to right): O=P([O-])([O-])OP(=O)([O-])OP(=O)([O-])[O-].[H]O[H]>>O=P([O-])([O-])O.O=P([O-])([O-])OP(=O)([O-])O
Status: approved, chemically balanced.
Gene Ontology function: GO:0050355 inorganic triphosphate phosphatase activity
Cross-references: EcoCyc TRIPHOSPHATASE-RXN; MetaCyc TRIPHOSPHATASE-RXN; KEGG R00138
Comment: RHEA:14157 part of RHEA:66824 RHEA:14157 part of RHEA:66828
Specific form of: [phosphate](n) + H2O = [phosphate](n-1) + phosphate + H(+) (RHEA:21528)

Enzymes curated in Swiss-Prot (9 proteins, 9 organisms):
- Acetivibrio thermocellus (strain ATCC 27405 / DSM 1237 / JCM 9322 / NBRC 103400 / NCIMB 10682 / NRRL B-4536 / VPI 7372) (Clostridium thermocellum): Cthe_2577, Inorganic triphosphatase (A3DIJ8; experimental; PMID:17303560)
- Arabidopsis thaliana (Mouse-ear cress): TTM3, Triphosphate tunnel metalloenzyme 3 (Q9SIY3; experimental; PMID:24004165)
- Escherichia coli (strain K12): ygiF, Inorganic triphosphatase (P30871; experimental; PMID:22984449)
- Homo sapiens (Human): PRUNE1, Exopolyphosphatase PRUNE1 (Q86TP1; physiological direction left-to-right; experimental; PMID:18700747)
- Nitrosomonas europaea (strain ATCC 19718 / CIP 103999 / KCTC 2705 / NBRC 14298): NE1496, Inorganic triphosphatase (Q82UI9; experimental; PMID:21840996)
- Bos taurus (Bovine): PRUNE1, Exopolyphosphatase PRUNE1 (Q5E9Y6; physiological direction left-to-right; by similarity)
- Haemophilus influenzae (strain ATCC 51907 / DSM 11121 / KW20 / Rd): HI_1598, Inorganic triphosphatase (P45267)
- Mus musculus (Mouse): Prune1, Exopolyphosphatase PRUNE1 (Q8BIW1; physiological direction left-to-right; by similarity)
- Rattus norvegicus (Rat): Prune1, Exopolyphosphatase PRUNE1 (Q6AYG3; physiological direction left-to-right; by similarity)

Literature: PMID:22984449, PMID:18700747, PMID:24004165, PMID:17303560, PMID:21840996
